myod1 (ZFIN:ZDB-GENE-980526-561)
GO-CAM causal activity model. Organism: Danio rerio.

Annotated activities:
- myod1 has DNA binding [sequence similarity: PMID 8565839]
- myod1 acts causally upstream of or within chordate pharyngeal muscle development [mutant phenotype: PMID 17007832]
- myod1 acts causally upstream of or within skeletal muscle cell differentiation [genetic interaction: PMID 21147088]
- myod1 acts causally upstream of or within skeletal muscle fiber development [genetic interaction: PMID 17699609]
- myod1 acts causally upstream of or within extraocular skeletal muscle development [mutant phenotype: PMID 17007832]
- myod1 acts causally upstream of or within skeletal muscle tissue development [genetic interaction: PMID 19141670]
- myod1 acts causally upstream of or within striated muscle cell development [genetic interaction: PMID 17517144]
- myod1 acts causally upstream of or within regulation of DNA-templated transcription [sequence similarity: PMID 8565839]
- myod1 acts causally upstream of or within muscle organ development [mutant phenotype: PMID 19141670]
Other statements:
- myod1 (located in not nucleoplasm) [direct assay: PMID 16225396]
- myod1 (located in nucleus) [direct assay: PMID 16225396]